Caption: The activation of platelets is induced by the interaction of several agonists with receptors expressed on the platelet membrane. (A–C) Outside-in signaling mediated by TXA2, ADP, and thrombin. (A) TXA2 is synthesized by activated platelets from AA through the COX pathway. Once formed, TXA2 can diffuse across the membrane and activate other platelets. In platelets, there are 2 splice variants of the TP: TPα and TPß, which differ in their cytoplasmic tail. TPα and TPß couple to the proteins Gq and G12 or G13, all of which activate phospholipase C (PLC). (B) ADP is released from platelets and red blood cells. Platelets express at least 2 ADP receptors, P2Y1 and P2Y12, which couple to Gq and Gi, respectively. The activation of P2Y12 inhibits adenylate cyclase, causing a decrease in cAMP levels, and the activation of P2Y1 causes an increase in intracellular Ca2+ levels. The P2Y12 receptor is the major receptor able to amplify and sustain platelet activation in response to ADP. (C) Thrombin is rapidly generated at sites of vascular injury from circulating prothrombin and, besides mediating fibrin generation, represents the most potent platelet activator. Platelet responses to thrombin are largely mediated through G protein-linked protease-activated receptors (PARs), which are activated after thrombin-mediated cleavage of their N-terminal exodomain. Human platelets express PAR1 and PAR4. PAR1 couples to members of the G12/13, Gq, and Gi protein families. (D) Inside-out signaling. The effects of agonists, mediated by decreases in cAMP levels and increases in intracellular Ca2+ levels, lead to platelet aggregation through changes in the ligand-binding properties of GPIIb/IIIa (αIIbß3), which acquires the ability to bind soluble adhesive proteins such as fibrinogen and von Willebrand factor. The release of ADP and TXA2 induces further platelet activation and aggregation. PLA2, phospholipase A2; TXAS, thromboxane synthase. Reproduced from Davì and Patrono15 with permission from the Massachusetts Medical Society
Paper: Platelet activation, aspirin, and cancer: From basic science to clinical trials. Carlo Patrono, et al. Pharmacol Rev. 2026 Jan 01;78(1). PMC7619208, F2
Pathway figure: Agonists, receptors, and effector systems in platelet activation
